BDKRB (bradykinin receptors type B)
Signalling relations curated in SPIKE. Organism: Homo sapiens.
Bradykinin, a 9 aa peptide, is generated in pathophysiologic conditions such as inflammation, trauma, burns, shock, and allergy. Two types of G-protein coupled receptors have been found which bind bradykinin and mediate responses to these pathophysiologic conditions. These receptors associates with G proteins that stimulate a phosphatidylinositol-calcium second messenger system

- Family with members: BDKRB1, BDKRB2